Possible Homo sapiens genes, matched automatically to the figure's text: C1QTNF3, CSHL1, NOTCH1, NOTCH2, NOTCH3, NOTCH4

Caption: Schematic overview of the Notch signaling pathway. Ligands of the Jagged and Delta-like families interrelate with Notch family receptors on an adjacent cell. The Notch receptor exists at the cell surface as a proteolytically cleaved heterodimer containing of a large ectodomain and a membrane-tethered intracellular domain. The receptor-ligand interaction makes two additional proteolytic cleavages that free the Notch intracellular domain (NICD) from the cell membrane. The NICD moves to the nucleus, where it procedures a complex with the RBPJ protein, dislocating a histone deacetylase (HDAc)-co-repressor (CoR) complex from the RBPJ protein. Components of an activation complex, such as MAML1 and histone acetyltransferases (HAc), are engaged to the NICD-RBPJ complex, leading to the transcriptional activation of Notch target genes
Paper: Ovarian cancer stem cells and targeted therapy. Vahideh Keyvani, et al. J Ovarian Res. 2019;12:120. PMC6896744, F3
Pathway figure: Schematic overview of the Notch signaling pathway
